CDC42BPG (Homo sapiens): relations recorded in HumanCyc
The pairs below are inferred automatically from reactions and complexes. Any citations are for those, not for the pair itself.

CDC42BPG catalyses a step that follows the step catalysed by OGA [PMID 11788610].